MNXR108274: S-adenosyl-L-methionine:5,7,3',4'-tetrahydroxyflavone 3'-O-methyltransferase

Reaction: luteolin (MNXM1086) + S-adenosyl-L-methionine (MNXM1363767) = S-adenosyl-L-homocysteine (MNXM1102167) + H(+) (MNXM1) + chrysoeriol (MNXM4351)
Mass and charge balanced.
EC numbers: 2.1.1.398 (isoflavone 3'-O-methyltransferase); 2.1.1.42 (flavone 3'-O-methyltransferase)

The same reaction in each source database:
- KEGG R03587 (S-adenosyl-L-methionine:5,7,3',4'-tetrahydroxyflavone 3'-O-methyltransferase): S-Adenosyl-L-methionine + Luteolin <=> S-Adenosyl-L-homocysteine + Chrysoeriol
- MetaCyc RXN-12616 (luteolin O-methyltransferase; S-adenosyl-L-methionine:5,7,3',4'-tetrahydroxyflavone 3'-O-methyltransferase): S-adenosyl-L-methionine + luteolin => S-adenosyl-L-homocysteine + chrysoeriol + H+
- Rhea 14589: luteolin + S-adenosyl-L-methionine = chrysoeriol + S-adenosyl-L-homocysteine + H(+)
- ModelSEED rxn02561 (S-Adenosyl-L-methionine:5,7,3',4'-tetrahydroxyflavone 3'-O-methyltransferase; 3'-O-methyltransferase; R03587; S-Adenosyl-L-methionine:5,7,3',4'-tetrahydroxyflavone; S-adenosyl-L-methionine:5,7,3',4'-tetrahydroxyflavone 3'-O-methyltransferase; S-adenosylmethionine:flavone/flavonol 3'-O-methyltransferase; luteolin 3'-O-methyltransferase; luteolin O-methyltransferase; luteolin methyltransferase; o-dihydric phenol meta-O-methyltransferase; o-dihydric phenol methyltransferase; o-diphenol m-O-methyltransferase): S-Adenosyl-L-methionine + Luteolin = S-Adenosyl-homocysteine + H+ + Chrysoeriol
